A compound

Properties
- Formula: ZnO
- Exact mass: 79.9241
- Mol weight: 81.38

This compound is Zinc oxide.
KEGG compound C12570

Comment
- Same as: D01170

Cross-references
- CAS: 1314-13-2
- PubChem: 582960
